Organism: Pseudomonas putida (strain GB-1)

Sub-pathway: protoheme from protoporphyrin-IX
Step 1 of 1: Ferrochelatase, gene hemH (PputGB1_0785), UniProt B0KNF5, EC 4.98.1.1
  heme b + 2 H(+) = protoporphyrin IX + Fe(2+) [RHEA:22584]
  Location: Cytoplasm
  Function: Catalyzes the ferrous insertion into protoporphyrin IX.
  Evidence for the pathway: by sequence model

Pathway: protoheme biosynthesis (porphyrin-containing compound metabolism) in Pseudomonas putida (strain GB-1).
